Signalling family: DMP1 signalling
Organism: Mus musculus
Source: CellChatDB v2

Ligand -> receptor pairs (+ joins subunits):
- Dmp1 -> Itgav+Itgb3 (ecm-receptor; KEGG: mmu04512)

Ligand-side genes: Dmp1 (Dentin matrix acidic phosphoprotein 1)
Receptor genes: Itgav (Integrin alpha-V); Itgb3 (Integrin beta-3)